A KEGG reference pathway (all organisms) (part 1 of 2)

Interactions and regulation:
Testosterone activates AR.
Dihydrotestosterone activates AR.
The complex of AR + HSP90A/HSP90B activates AR.
Progesterone/Flutamide/Estradiol-17beta activates AR.
Cholesterol binds SHH.
SHH inhibits PTCH1.
PTCH1 inhibits SMO.
SMO activates SUFU.
SUFU has lost its interaction with GLI1/GLI2/GLI3.
GLI1/GLI2/GLI3 induces expression of BMP2/BMP4, GLI1, WNT1 group (WNT1, WNT2, WNT3, WNT4, WNT5, WNT6, WNT7, WNT8, WNT9, WNT10, WNT11, WNT16), HHIP and PTCH1/PTCH2.
JAG1/JAG2 activates NOTCH1 group (NOTCH1, NOTCH2, NOTCH3, NOTCH4).
NOTCH1 group induces expression of ERBB2, HES1/HES5, HEY and FLT4.
DLL activates NOTCH1 group.
Fumarate inhibits EGLN.
Fumarate has lost its interaction with (S)-Malate.
EGLN has lost its interaction with HIF1A/HIF2A.
HIF1A/HIF2A induces expression of SLC2A1, VEGFA group (VEGFA, VEGFB, PGF, VEGFC_D), PDGFB, TGFB1/TGFB2/TGFB3 and TGFA.
HIF1A/HIF2A binds ARNT/ARNT2 and EP300.
The complex of ELOB + ELOC + VHL + CUL2 + RBX1 has lost its interaction with HIF1A/HIF2A.
Acrolein inhibits KLHL19.
KLHL19 inhibits NFE2L2.
NFE2L2 induces expression of HMOX1, NQO1, GST/GSTP and TXNRD.
4-Hydroxynonenal inhibits KLHL19.
Superoxide inhibits KLHL19.
Hydrogen peroxide inhibits KLHL19.
Hydroperoxyl radical inhibits KLHL19.
Hydroxyl radical inhibits KLHL19.
TNFSF6 activates TNFRSF6.
TNFRSF6 activates FADD.
FADD activates CASP8.
CASP8 activates BID.
BID acts indirectly on CYC.
CYC activates CASP9.
CYC binds APAF1.
CASP9 activates CASP3/CASP7.
TGFB1/TGFB2/TGFB3 activates the complex of TGFBR1 + TGFBR2.
The complex of TGFBR1 + TGFBR2 has lost its interaction with SMAD2/SMAD3.
SMAD2/SMAD3 binds SMAD4.
CASP3 activates DCC.
DCC has lost its interaction with the complex of CASP9 + APPL1.
The complex of CASP9 + APPL1 has lost its interaction with CASP3.
AR induces expression of KLK3.
KIF7 binds SUFU.
Nitric oxide inhibits KLHL19.
BCL2L1 inhibits BAX and BAK.
BAK activates CYC.
BAX activates CYC.
PMAIP1 inhibits BCL2.
BCL2 inhibits BAX.
BAD inhibits BCL2.
BBC3 inhibits BCL2.
BCL2L11 inhibits BCL2.
MECOM activates the complex of CTBP + HDAC1_2.
WNT1 group activates the complex of FZD1_7 group (FZD1_7, FZD2, FZD3, FZD4, FZD5_8, FZD6, FZD9_10) + LRP5_6.
The complex of FZD1_7 group + LRP5_6 activates DVL.
DVL inhibits GSK3B.
GSK3B has lost its interaction with CTNNB1.
CTNNB1 activates TCF7 group (TCF7, TCF7L1, TCF7L2, LEF1).
TCF7 group induces expression of BIRC5, MYC and CCND1.
F2 activates F2R group (F2R, F2RL3, LPAR1, LPAR2, LPAR3, LPAR4, LPAR5, LPAR6, AGTR1) and CXCR4.
AGT activates F2R group and CXCR4.
FRAT1/FRAT2 binds DVL.
RUNX1/MECOM activates the complex of CTBP + HDAC1_2.
Prostaglandin E2 activates PTGER1 group (PTGER1, PTGER2, PTGER3, PTGER4).
CXCL12 activates CXCR4.
1-Acyl-sn-glycerol 3-phosphate activates F2R group and CXCR4.
CDKN2A has lost its interaction with MDM2.
MDM2 inhibits TP53.
TP53 has lost its interaction with CDKN1A, GADD45, BAK, POLK, BAX and DDB2.
CDKN1A inhibits the complex of CCND1/CCND2/CCND3 + CDK4/CDK6.
The complex of CCND1/CCND2/CCND3 + CDK4/CDK6 phosphorylates RB1.
RB1 dissociates from transcription factor E2F1/transcription factor E2F2/transcription factor E2F3.
COL4A group (COL4A, LAMA1_2, LAMA3_5, LAMA4, LAMB1, LAMB2, LAMB3, LAMB4, LAMC1, LAMC2, LAMC3, FN1) activates the complex of ITGB1 + ITGA2 group (ITGA2, ITGA2B, ITGA3, ITGA6, ITGAV).
The complex of ITGB1 + ITGA2 group activates PTK2.
PTK2 activates PIK3CA_B_D/PIK3R1_2_3.
PIK3CA_B_D/PIK3R1_2_3 activates Phosphatidylinositol-3,4,5-trisphosphate.
Phosphatidylinositol-3,4,5-trisphosphate activates AKT.
AKT inhibits GSK3B, CASP9, BAD, FOXO1, CDKN1B and CDKN1A by phosphorylation.
AKT activates IKBKA/IKBKB/IKBKG, MTOR and MDM2 by phosphorylation.
IKBKA/IKBKB/IKBKG phosphorylates NFKBIA.
NFKBIA dissociates from NFKB1/NFKB2/RELA.
NFKB1/NFKB2/RELA induces expression of PTGS2, NOS2, BCL2, BIRC2_3/XIAP/BIRC7_8, BCL2L1, TRAF1 group (TRAF1, TRAF2, TRAF3, TRAF4, TRAF5, TRAF6) and CCND1.
MTOR activates RPS6KB by phosphorylation.
BAD inhibits BCL2L1.
F2 activates BDKRB1 group (BDKRB1, BDKRB2, EDNRA, EDNRB).
BDKRB1 group activates GNAQ/GNA11.
GNAQ/GNA11 activates PLCB.
PLCB activates D-myo-Inositol 1,4,5-trisphosphate, Diacylglycerol and Calcium cation.
Calcium cation activates RASGRP1 group (RASGRP1, RASGRP2, RASGRP3, RASGRP4).
RASGRP1 group activates KRAS/HRAS/NRAS.
KRAS/HRAS/NRAS activates ARAF/BRAF/RAF1, PIK3CA_B_D/PIK3R1_2_3, RASSF1 and RALGDS.
ARAF/BRAF/RAF1 activates MAP2K1/MAP2K2 by phosphorylation.
MAP2K1/MAP2K2 activates ERK by phosphorylation.
ERK activates JUN, FOS, MYC, ETS1 and RPS6KA5 by phosphorylation.
MYC induces expression of VEGFA group, IL8, MMP1/MMP2/MMP9, CCND1 and CDK4.
FOS induces expression of VEGFA group, IL8, MMP1/MMP2/MMP9, CCND1 and CDK4.
JUN induces expression of VEGFA group, IL8, MMP1/MMP2/MMP9, CCND1 and CDK4.
RPS6KA5 induces expression of MYC.
ETS1 induces expression of VEGFA group, MMP1/MMP2/MMP9, IL8, CCND1 and CDK4.
RASSF1 has lost its interaction with STK4 and CCND1.
RALGDS activates RALA/RALB and RAC1 group (RAC1, RAC2, RAC3, RHOA).
RAC1 group acts indirectly on JNK.
RALA/RALB activates RALBP1 and PLD1_2.
PLD1_2 activates Phosphatidate.
RALBP1 inhibits CDC42 group (CDC42, RAC1, RAC2, RAC3).
Diacylglycerol activates PRKCA/PRKCB/PRKCG and RASGRP1 group.
KNG activates BDKRB1 group.
EDN1 activates BDKRB1 group.
BCR1/ABL1 activates STAT5A/STAT5B and GRB2.
BCR1/ABL1 activates the complex of CRK + CBL by phosphorylation.
The complex of CRK + CBL activates PIK3CA_B_D/PIK3R1_2_3.
STAT5A/STAT5B induces expression of BCL2L1 and PIM1/PIM2.
GRB2 activates SOS.
SOS activates KRAS/HRAS/NRAS.
PTEN has lost its interaction with Phosphatidylinositol-3,4,5-trisphosphate.
NKX3-1 has lost its interaction with AKT.
CDKN2A has lost its interaction with the complex of CCND1/CCND2/CCND3 + CDK4/CDK6.
The complex of TERT + TERC activates DNA.
The complex of MYC + MAX inhibits ZBTB17.
The complex of MYC + MAX induces expression of CKS1.
ZBTB17 induces expression of CDKN2B.
CDKN2B inhibits the complex of CCND1/CCND2/CCND3 + CDK4/CDK6.
CKS1 activates the complex of SKP2 + SKP1/CUL1/RBX1.
The complex of SKP2 + SKP1/CUL1/RBX1 inhibits CDKN1B.
CDKN1B inhibits the complex of CDK2 + CCNE.
The complex of CDK2 + CCNE phosphorylates RB1.
AGT activates BDKRB1 group.
IL2 group (IL2, IL3, IL4, IL5, IL6, IL7, IL12A, IL12B, IL13, IL15, IL23A, EPO, IFNA, IFNG) activates IL2RA group (IL2RA, IL2RB, IL2RG, IL3RA, IL4R, CSF2RB, IL5RA, IL6R, IL6ST, IL7R, IL12RB1, IL12RB2, IL13RA1, IL15RA, IL23R, EPOR, IFNAR1, IFNAR2, IFNGR1, IFNGR2).
IL2RA group activates JAK1/JAK2/JAK3.
JAK1/JAK2/JAK3 activates STAT3, STAT1, STAT5A/STAT5B and STAT2/STAT4/STAT6 by phosphorylation.
STAT3 induces expression of VEGFA group.
STAT1 induces expression of VEGFA group.
TGFA activates EGFR.
EGFR activates PIK3CA_B_D/PIK3R1_2_3, JAK1/JAK2/JAK3 and PLCG1/PLCG2.
PLCG1/PLCG2 activates Diacylglycerol and Calcium cation.
PRKCA/PRKCB/PRKCG activates ARAF/BRAF/RAF1 and ELK1.
PRKCA/PRKCB/PRKCG acts indirectly on KRAS/HRAS/NRAS.
Calcium cation activates PRKCA/PRKCB/PRKCG and CALM.
CALM activates CAMK2.
CAMK2 indirectly activates KRAS/HRAS/NRAS.
PDGFA/PDGFB activates PDGFRA/PDGFRB.
PDGFRA/PDGFRB activates PLCG1/PLCG2, GRB2 and PIK3CA_B_D/PIK3R1_2_3.
IGF1/IGF2 activates IGF1R.
IGF1R activates PLCG1/PLCG2, GRB2 and PIK3CA_B_D/PIK3R1_2_3.
KITLG activates KIT.
KIT activates PIK3CA_B_D/PIK3R1_2_3 and GRB2.
FLT3LG activates FLT3.
FLT3 activates PIK3CA_B_D/PIK3R1_2_3 and GRB2.
EGF activates EGFR.
ERBB2 activates PIK3CA_B_D/PIK3R1_2_3 and JAK1/JAK2/JAK3.
EML4/ALK activates JAK1/JAK2/JAK3 and PIK3CA_B_D/PIK3R1_2_3.
EML4/ALK indirectly activates KRAS/HRAS/NRAS.
RASSF5 binds RASSF1.
HGF activates MET.
MET activates GRB2.
FGF1 group (FGF1, FGF2, FGF, FGF19, FGF21, FGF23) activates FGFR1 group (FGFR1, FGFR2, FGFR3, FGFR4).
FGFR1 group activates GRB2.
NTRK1 group (NTRK1, TPM3, TPR, TFG) acts indirectly on KRAS/HRAS/NRAS.
RET/CCDC6/NCOA4 acts indirectly on KRAS/HRAS/NRAS.
RASSF1 has lost its interaction with KRAS/HRAS/NRAS.
DAPK has lost its interaction with ERK.
PAX8/NR1C3 binds RXRA/RXRB/RXRG.
Estradiol-17beta binds the complex of NCOA1/NCOA3 + FOS/JUN/SP1 + ESR1/ESR2.
The complex of NCOA1/NCOA3 + FOS/JUN/SP1 + ESR1/ESR2 induces expression of CCND1, MYC and NR1C2.
ZBTB16/RARA induces expression of JUP and CCNA.
JUP induces expression of NR1C2, MYC and CCND1.
JUP binds TCF7 group.
PML/RARA inhibits SPI1.
PML/RARA induces expression of JUP and CCNA.
SPI1 has lost its interaction with CSF3R, CSF2RA and CSF1R.
RUNX1/RUNX1T1 inhibits SPI1 and CEBPA.
RUNX1/RUNX1T1 induces expression of JUP.
RUNX1/RUNX1T1 has lost its interaction with CSF1R.
CEBPA has lost its interaction with CSF3R, IL6, transcription factor E2F1/transcription factor E2F2/transcription factor E2F3 and MYC.
RUNX1 has lost its interaction with CSF1R.
EML4/ALK activates PLCG1/PLCG2.
Retinoate/9-cis-Retinoic acid has lost its interaction with the complex of RARB + RXRA/RXRB/RXRG.
Estradiol-17beta binds ESR1/ESR2.

Orthologs on the map:
wingless-type MMTV integration site family, member 2 (WNT2, K00182): human WNT2, WNT2B
wingless-type MMTV integration site family, member 3 (WNT3, K00312): human WNT3, WNT3A
NAD(P)H dehydrogenase (quinone) (NQO1, K00355) [EC 1.6.5.2]: human NQO1
wingless-type MMTV integration site family, member 4 (WNT4, K00408): human WNT4
wingless-type MMTV integration site family, member 5 (WNT5, K00444): human WNT5A, WNT5B
wingless-type MMTV integration site family, member 6 (WNT6, K00445): human WNT6
heme oxygenase 1 (HMOX1, K00510) [EC 1.14.14.18]: human HMOX1, HMOX2
wingless-type MMTV integration site family, member 7 (WNT7, K00572): human WNT7A, WNT7B
wingless-type MMTV integration site family, member 8 (WNT8, K00714): human WNT8A, WNT8B
glutathione S-transferase (GST, gst, K00799) [EC 2.5.1.18]: human GSTO2, GSTA5, GSTT4, GSTA1, GSTA2, GSTA3, GSTA4, GSTM1, GSTM2, GSTM3, GSTM4, GSTM5, GSTP1, GSTT1, GSTT2, MGST1, MGST2, MGST3, GSTT2B, GSTO1; budding yeast GTT1, URE2; E. coli gstB, gstA, yfcF
phosphatidylinositol-4,5-bisphosphate 3-kinase catalytic subunit alpha/beta/delta (PIK3CA_B_D, K00922) [EC 2.7.1.153]: human PIK3CA, PIK3CB, PIK3CD, PIK3CG
wingless-type MMTV integration site family, member 9 (WNT9, K01064): human WNT9A, WNT9B
phosphatidylinositol-3,4,5-trisphosphate 3-phosphatase and dual-specificity protein phosphatase PTEN (PTEN, K01110) [EC 3.1.3.16, 3.1.3.48, 3.1.3.67]: human PTEN; budding yeast TEP1
phospholipase D1/2 (PLD1_2, K01115) [EC 3.1.4.4]: human PLD1, PLD2; budding yeast SPO14
phosphatidylinositol phospholipase C, gamma-1 (PLCG1, K01116) [EC 3.1.4.11]: human PLCG1
coagulation factor II (thrombin) (F2, K01313) [EC 3.4.21.5]: human F2
semenogelase (KLK3, PSA, K01351) [EC 3.4.21.77]: human KLK3
wingless-type MMTV integration site family, member 10 (WNT10, K01357): human WNT10B, WNT10A
wingless-type MMTV integration site family, member 11 (WNT11, K01384): human WNT11
matrix metalloproteinase-1 (interstitial collagenase) (MMP1, K01388) [EC 3.4.24.7]: human MMP1
matrix metalloproteinase-2 (gelatinase A) (MMP2, K01398) [EC 3.4.24.24]: human MMP2
matrix metalloproteinase-9 (gelatinase B) (MMP9, K01403) [EC 3.4.24.35]: human MMP9
wingless-type MMTV integration site family, member 16 (WNT16, K01558): human WNT16
fumarate hydratase, class II (fumC, FH, K01679) [EC 4.2.1.2]: human FH; budding yeast FUM1; E. coli fumC
apoptotic protease-activating factor (APAF1, K02084): human APAF1
adenomatosis polyposis coli protein (APC, K02085): human APC2, APC
cyclin-dependent kinase 4 (CDK4, K02089) [EC 2.7.11.22]: human CDK4
cyclin-dependent kinase 6 (CDK6, K02091) [EC 2.7.11.22]: human CDK6
catenin beta 1 (CTNNB1, K02105): human CTNNB1
axin 1 (AXIN1, K02157): human AXIN1
Bcl-2-antagonist of cell death (BAD, K02158): human BAD
apoptosis regulator BAX (BAX, K02159): human BAX
apoptosis regulator Bcl-2 (BCL2, K02161): human BCL2
calmodulin (CALM, K02183): human CALML6, CALML5, CALM1, CALM2, CALM3, CALML3, CALML4; budding yeast CMD1
caspase 3 (CASP3, K02187) [EC 3.4.22.56]: human CASP3
cyclin-dependent kinase 2 (CDK2, K02206) [EC 2.7.11.22]: human CDK2
cyclin-dependent kinase regulatory subunit CKS1 (CKS1, K02219): human CKS1B, CKS2; budding yeast CKS1
frizzled 2 (FZD2, K02235): human FZD2
frizzled 3 (FZD3, K02329): human FZD3
segment polarity protein dishevelled (DVL, K02353): human DVL1, DVL2, DVL3
frizzled 4 (FZD4, fz4, K02354): human FZD4
FAS-associated death domain protein (FADD, K02373): human FADD
frizzled 5/8 (FZD5_8, fz2, K02375): human FZD5, FZD8
frizzled 6 (FZD6, K02376): human FZD6
frizzled 1/7 (FZD1_7, fz, K02432): human FZD1, FZD7
nuclear factor NF-kappa-B p105 subunit (NFKB1, K02580): human NFKB1
Notch 1 (NOTCH1, K02599): human NOTCH1, NOTCH2, NOTCH3, NOTCH4
transcription factor 7 (TCF7, TCF-1, K02620): human TCF7
phosphoinositide-3-kinase regulatory subunit alpha/beta/delta (PIK3R1_2_3, K02649): human P3R3URF-PIK3R3, PIK3R5, PIK3R1, PIK3R2, PIK3R3
classical protein kinase C alpha type (PRKCA, K02677) [EC 2.7.11.13]: human PRKCA, PRKCB, PRKCG; budding yeast PKC1
C-ets-1 (ETS1, pnt, K02678): human ETS1, ETS2
GTPase HRas (HRAS, K02833): human HRAS
frizzled 9/10 (FZD9_10, CD349_50, K02842): human FZD10, FZD9
low density lipoprotein receptor-related protein 5/6 (LRP5_6, K03068): human LRP6, LRP5
frequently rearranged in advanced T-cell lymphomas 1 (FRAT1, K03069): human FRAT1
glycogen synthase kinase 3 beta (GSK3B, K03083) [EC 2.7.11.26]: human GSK3B
S-phase kinase-associated protein 1 (SKP1, CBF3D, K03094): human SKP1; budding yeast SKP1
frequently rearranged in advanced T-cell lymphomas 2 (FRAT2, K03096): human FRAT2
son of sevenless (SOS, K03099): human SOS1, SOS2; budding yeast CDC25
TNF receptor-associated factor 1 (TRAF1, K03172): human TRAF1
TNF receptor-associated factor 2 (TRAF2, K03173) [EC 2.3.2.27]: human TRAF2
TNF receptor-associated factor 3 (TRAF3, K03174): human TRAF3
TNF receptor-associated factor 6 (TRAF6, K03175) [EC 2.3.2.27]: human TRAF6
neurotrophic tyrosine kinase receptor type 1 (NTRK1, TRKA, K03176) [EC 2.7.10.1]: human NTRK1
wingless-type MMTV integration site family, member 1 (WNT1, K03209): human WNT1
cullin 1 (CUL1, CDC53, K03347): human CUL1; budding yeast CDC53
DNA polymerase kappa (POLK, K03511) [EC 2.7.7.7]: human POLK
E3 ubiquitin-protein ligase RBX1 (RBX1, ROC1, K03868) [EC 2.3.2.32]: human RBX1; budding yeast HRT1
cullin 2 (CUL2, K03870): human CUL2
von Hippel-Lindau disease tumor supressor (VHL, K03871): human VHL
elongin-C (ELOC, TCEB1, K03872): human ELOC; budding yeast ELC1
elongin-B (ELOB, TCEB2, K03873): human ELOB
F-box and leucine-rich repeat protein 1 (S-phase kinase-associated protein 2) (SKP2, FBXL1, K03875): human SKP2
kininogen (KNG, BK, K03898): human KNG1
coagulation factor II (thrombin) receptor (F2R, PAR1, K03914): human F2R
bradykinin receptor B1 (BDKRB1, K03915): human BDKRB1
bradykinin receptor B2 (BDKRB2, K03916): human BDKRB2
molecular chaperone HtpG (HSP90A, htpG, K04079): human HSP90AA1, HSP90AB1; budding yeast HSC82, HSP82; E. coli htpG
angiotensin II receptor type 1 (AGTR1, K04166): human AGTR1
C-X-C chemokine receptor type 4 (CXCR4, CD184, K04189): human CXCR4
endothelin receptor type A (EDNRA, K04197): human EDNRA
endothelin receptor type B (EDNRB, K04198): human EDNRB
coagulation factor II (thrombin) receptor-like 3 (F2RL3, PAR4, K04236): human F2RL3
prostaglandin E receptor 1 (PTGER1, K04258): human PTGER1
prostaglandin E receptor 2 (PTGER2, K04259): human PTGER2
prostaglandin E receptor 3 (PTGER3, K04260): human PTGER3
prostaglandin E receptor 4 (PTGER4, K04261): human PTGER4
lysophosphatidic acid receptor 6 (LPAR6, P2RY5, K04273): human LPAR6
lysophosphatidic acid receptor 4 (LPAR4, GPR23, K04275): human LPAR4
lysophosphatidic acid receptor 1 (LPAR1, EDG2, K04289): human LPAR1
lysophosphatidic acid receptor 2 (LPAR2, EDG4, K04291): human LPAR2
lysophosphatidic acid receptor 3 (LPAR3, EDG7, K04294): human LPAR3
protein kinase A (PKA, K04345) [EC 2.7.11.11]: human PRKACA, PRKACB, PRKACG, PRKX; budding yeast TPK1, TPK3, TPK2
guanine nucleotide-binding protein subunit alpha-12 (GNA12, K04346): human GNA12
guanine nucleotide-binding protein G(I)/G(S)/G(O) subunit gamma-12 (GNG12, K04347): human GNG12, 648044
RAS guanyl-releasing protein 1 (RASGRP1, K04350): human RASGRP1
epidermal growth factor (EGF, K04357): human EGF
fibroblast growth factor (FGF, K04358): human FGF1, FGF2, FGF3, FGF4, FGF5, FGF6, FGF7, FGF8, FGF9, FGF10, FGF11, FGF12, FGF13, FGF14, FGF20, FGF21, FGF22, FGF23, FGF18, FGF17, FGF16, FGF19
platelet-derived growth factor subunit A (PDGFA, K04359): human PDGFA, PDGFB
epidermal growth factor receptor (EGFR, ERBB1, K04361) [EC 2.7.10.1]: human EGFR
fibroblast growth factor receptor 1 (FGFR1, CD331, K04362) [EC 2.7.10.1]: human FGFR1
platelet-derived growth factor receptor alpha (PDGFRA, CD140A, K04363) [EC 2.7.10.1]: human PDGFRA
growth factor receptor-bound protein 2 (GRB2, K04364): human GRB2
B-Raf proto-oncogene serine/threonine-protein kinase (BRAF, K04365) [EC 2.7.11.1]: human BRAF
RAF proto-oncogene serine/threonine-protein kinase (RAF1, K04366) [EC 2.7.11.1]: human RAF1
mitogen-activated protein kinase kinase 1 (MAP2K1, MEK1, K04368) [EC 2.7.12.2]: human MAP2K1
mitogen-activated protein kinase kinase 2 (MAP2K2, MEK2, K04369) [EC 2.7.12.2]: human MAP2K2
mitogen-activated protein kinase 1/3 (ERK, MAPK1_3, K04371) [EC 2.7.11.24]: human MAPK1, MAPK3; budding yeast FUS3, KSS1
ETS domain-containing protein Elk-1 (ELK1, K04375): human ELK1
Myc proto-oncogene protein (MYC, K04377): human MYC
proto-oncogene protein c-fos (FOS, K04379): human FOS
axin 2 (AXIN2, K04385): human AXIN2
TGF-beta receptor type-2 (TGFBR2, K04388) [EC 2.7.11.30]: human TGFBR2
tumor necrosis factor ligand superfamily member 6 (TNFSF6, FASL, K04389): human FASLG
tumor necrosis factor receptor superfamily member 6 (TNFRSF6, FAS, K04390): human FAS
Ras-related C3 botulinum toxin substrate 1 (RAC1, K04392): human RAC1
cell division control protein 42 (CDC42, K04393): human CDC42; budding yeast CDC42
caspase 7 (CASP7, K04397) [EC 3.4.22.60]: human CASP7
caspase 8 (CASP8, K04398) [EC 3.4.22.61]: human CASP8
caspase 9 (CASP9, K04399) [EC 3.4.22.62]: human CASP9
growth arrest and DNA-damage-inducible protein (GADD45, K04402): human GADD45G, GADD45A, GADD45B
serine/threonine kinase 4 (STK4, MST1, K04411): human STK4
C-crk adapter molecule crk (CRK, CRKII, K04438): human CRK, CRKL
mitogen-activated protein kinase 8/9/10 (c-Jun N-terminal kinase) (JNK, K04440) [EC 2.7.11.24]: human MAPK8, MAPK9, MAPK10
ribosomal protein S6 kinase alpha-5 (RPS6KA5, MSK1, K04445) [EC 2.7.11.1]: human RPS6KA5
Janus kinase 2 (JAK2, K04447) [EC 2.7.10.2]: human JAK2
transcription factor AP-1 (JUN, K04448): human JUN
tumor protein p53 (TP53, P53, K04451): human TP53
Max protein (MAX, K04453): human MAX
RAC serine/threonine-protein kinase (AKT, K04456) [EC 2.7.11.1]: human AKT3, AKT1, AKT2
[histone H3]-lysine9 N-methyltransferase (ecotropic virus integration site 1 protein) (MECOM, EVI1, K04462) [EC 2.1.1.367]: human MECOM
inhibitor of nuclear factor kappa-B kinase subunit alpha (IKBKA, IKKA, K04467) [EC 2.7.11.10]: human CHUK
nuclear factor of kappa light polypeptide gene enhancer in B-cells 2 (NFKB2, K04469): human NFKB2
DNA repair protein RAD51 (RAD51, K04482): human RAD51; budding yeast RAD51
transcription factor 7-like 1 (TCF7L1, K04490): human TCF7L1
transcription factor 7-like 2 (TCF7L2, K04491): human TCF7L2
lymphoid enhancer-binding factor 1 (LEF1, K04492): human LEF1
C-terminal binding protein (CTBP, K04496) [EC 1.1.1.428]: human CTBP1, CTBP2
E1A/CREB-binding protein (EP300, CREBBP, K04498) [EC 2.3.1.48]: human CREBBP, EP300
mothers against decapentaplegic homolog 2 (SMAD2, K04500): human SMAD2, SMAD3
mothers against decapentaplegic homolog 4 (SMAD4, K04501): human SMAD4
G1/S-specific cyclin-D1 (CCND1, K04503): human CCND1
peroxisome proliferator-activated receptor delta (NR1C2, PPARD, K04504): human PPARD
Ras homolog gene family, member A (RHOA, K04513): human RHOA; budding yeast RHO1

Name of this pathway: Pathways in cancer
KEGG reference pathway map05200
Class: Human Diseases > Cancer: overview
